MNXR206639: reaction in the MetaNetX namespace

Reaction: malonyl-CoA + linoleoyl-CoA + H(+) = CO2 + (11Z,14Z)-3-oxoicosa-11,14-dienoyl-CoA + CoA
Mass and charge balanced.
Compounds:
- malonyl-CoA (MNXM1106093; chebi:57384), C24H33N7O19P3S, charge -5, SMILES CC(C)(COP(=O)([O-])OP(=O)([O-])OC[C@H]1O[C@@H](N2C=NC3=C2N=CN=C3N)[C@H](O)[C@@H]1OP(=O)([O-])[O-])[C@@H](O)C(=O)NCCC(=O)NCCSC(=O)CC(=O)[O-]
- linoleoyl-CoA (named as in the source reaction)
- H(+) (MNXM1; mnx:PROTON), H, charge 1, SMILES [H+]
- CO2 (MNXM13; chebi:16526), CO2, charge 0, SMILES O=C=O
- (11Z,14Z)-3-oxoicosa-11,14-dienoyl-CoA (MNXM145819; chebi:74012), C41H64N7O18P3S, charge -4, SMILES CCCCC/C=C\C/C=C\CCCCCCCC(=O)CC(=O)SCCNC(=O)CCNC(=O)[C@H](O)C(C)(C)COP(=O)([O-])OP(=O)([O-])OC[C@H]1O[C@@H](N2C=NC3=C2N=CN=C3N)[C@H](O)[C@@H]1OP(=O)([O-])[O-]
- CoA (MNXM727276; chebi:57287), C21H32N7O16P3S, charge -4, SMILES CC(C)(COP(=O)([O-])OP(=O)([O-])OC[C@H]1O[C@@H](N2C=NC3=C2N=CN=C3N)[C@H](O)[C@@H]1OP(=O)([O-])[O-])[C@@H](O)C(=O)NCCC(=O)NCCS

The same reaction in each source database:
- VMH RE3161C: h + linoleic coenzyme A + Malonyl-CoA => Carbon dioxide + Coenzyme A + 3-oxoeicosa-cis,cis-11,14-dienoyl-CoA
- VMH RE3161R: h + Malonyl-CoA + linoleic coenzyme A => Carbon dioxide + Coenzyme A + 3-oxoeicosa-cis,cis-11,14-dienoyl-CoA
